RHEA:17221: dTDP-glucose 4,6-dehydratase

Enzyme classification: EC 4.2.1.46, dTDP-glucose 4,6-dehydratase
Equation: dTDP-alpha-D-glucose = dTDP-4-dehydro-6-deoxy-alpha-D-glucose + H2O
Left side:
- dTDP-alpha-D-glucose [dTDP-α-D-glucose(2−)]: CHEBI:57477; formula C16H24N2O16P2, charge -2; SMILES Cc1cn([C@H]2C[C@H](O)[C@@H](COP(=O)([O-])OP(=O)([O-])O[C@H]3O[C@H](CO)[C@@H](O)[C@H](O)[C@H]3O)O2)c(=O)[nH]c1=O
Right side:
- dTDP-4-dehydro-6-deoxy-alpha-D-glucose [dTDP-4-dehydro-6-deoxy-α-D-glucose(2−)]: CHEBI:57649; formula C16H22N2O15P2, charge -2; SMILES Cc1cn([C@H]2C[C@H](O)[C@@H](COP(=O)([O-])OP(=O)([O-])O[C@H]3O[C@H](C)C(=O)[C@H](O)[C@H]3O)O2)c(=O)[nH]c1=O
- H2O [water]: CHEBI:15377; formula H2O, charge 0; SMILES O
Reaction SMILES (left to right): CC1=CN([C@H]2C[C@H](O)[C@@H](COP(=O)([O-])OP(=O)([O-])O[C@H]3O[C@H](CO)[C@@H](O)[C@H](O)[C@H]3O)O2)C(=O)NC1=O>>CC1=CN([C@H]2C[C@H](O)[C@@H](COP(=O)([O-])OP(=O)([O-])O[C@H]3O[C@H](C)C(=O)[C@H](O)[C@H]3O)O2)C(=O)NC1=O.[H]O[H]
Status: approved, chemically balanced.
Gene Ontology function: GO:0008460 dTDP-glucose 4,6-dehydratase activity
Cross-references: EcoCyc DTDPGLUCDEHYDRAT-RXN; MetaCyc DTDPGLUCDEHYDRAT-RXN; KEGG R06513

Enzymes curated in Swiss-Prot (25 proteins, 23 organisms):
- Acanthamoeba polyphaga mimivirus (APMV): MIMI_R141, UDP-D-glucose 4,6-dehydratase (Q5UR12; physiological direction left-to-right; experimental; PMID:32083779)
- Bacillus subtilis (strain 168): rfbB, dTDP-glucose 4,6-dehydratase (P39630; experimental; PMID:22960854)
- Escherichia coli: rfbB, dTDP-glucose 4,6-dehydratase (P55293; by similarity); rmlB, dTDP-glucose 4,6-dehydratase (Q6E7F4; experimental; PMID:19019146)
- Escherichia coli (strain K12): rffG, dTDP-glucose 4,6-dehydratase 2 (P27830; experimental; PMID:11380254, PMID:11601973, PMID:7559340); rfbB, dTDP-glucose 4,6-dehydratase 1 (P37759; by similarity)
- Salmonella typhimurium (strain LT2 / SGSC1412 / ATCC 700720): rfbB, dTDP-glucose 4,6-dehydratase (P26391; experimental; PMID:11796113)
- Streptomyces ravidus: ravE, dTDP-glucose 4,6-dehydratase (D1H0J1; physiological direction left-to-right; experimental; PMID:21264378)
- Actinoplanes sp. (strain ATCC 31044 / CBS 674.73 / SE50/110): acbB, dTDP-glucose 4,6-dehydratase (Q9ZAE8; by similarity)
- Dictyostelium discoideum (Social amoeba): tgds, UDP-D-glucose 4,6-dehydratase (Q54WS6; physiological direction left-to-right; by similarity)
- Haemophilus influenzae (strain ATCC 51907 / DSM 11121 / KW20 / Rd): rffG, dTDP-glucose 4,6-dehydratase (P44914; by similarity)
- Mycobacterium tuberculosis (strain ATCC 25618 / H37Rv): rmlB, dTDP-glucose 4,6-dehydratase (P9WN65; by similarity)
- Mycobacterium tuberculosis (strain CDC 1551 / Oshkosh): rmlB, dTDP-glucose 4,6-dehydratase (P9WN64; by similarity)
- Mycolicibacterium smegmatis (strain ATCC 700084 / mc(2)155) (Mycobacterium smegmatis): rmlB, dTDP-glucose 4,6-dehydratase (A0QSK6; by similarity)
- Neisseria gonorrhoeae: rfbB, dTDP-glucose 4,6-dehydratase (P37761; by similarity)
- Neisseria meningitidis serogroup A / serotype 4A (strain DSM 15465 / Z2491): rfbB1, dTDP-glucose 4,6-dehydratase (Q9S642; by similarity)
- Neisseria meningitidis serogroup B (strain ATCC BAA-335 / MC58): rfbB1, dTDP-glucose 4,6-dehydratase (P55294; by similarity)
- Shigella flexneri: rfbB, dTDP-glucose 4,6-dehydratase (P37777; by similarity)
- Sinorhizobium fredii (strain NBRC 101917 / NGR234): NGR_a03580, Probable dTDP-glucose 4,6-dehydratase (P55462)
- Streptococcus mutans serotype c (strain ATCC 700610 / UA159): rmlB, dTDP-glucose 4,6-dehydratase (P95780; by similarity)
- Streptomyces antibioticus: oleE, dTDP-glucose 4,6-dehydratase (Q9RR28; by similarity)
- Streptomyces griseus: strE, dTDP-glucose 4,6-dehydratase (P29782; by similarity)
- Streptomyces niveus (Streptomyces spheroides): novT, dTDP-glucose 4,6-dehydratase (Q9L9E8)
- Xanthomonas campestris pv. campestris (strain ATCC 33913 / DSM 3586 / NCPPB 528 / LMG 568 / P 25): rfbB, dTDP-glucose 4,6-dehydratase (P0C7J0; by similarity)
- Xanthomonas campestris pv. campestris (strain B100): rfbB, dTDP-glucose 4,6-dehydratase (B0RVL0; by similarity)

Literature: PMID:11601973, PMID:12672826, PMID:11380254, PMID:11796113, PMID:4869560
